MNXR195271: indoleamine 2,3-dioxygenase

Reaction: Enzyme-ferric Fe(III) heme-Cyanide complex (MNXM1137545) + L-tryptophan (MNXM741553) = Enzyme-ferric Fe(III) heme-Cyanide-Tryptophan complex (MNXM1137546)
Not balanced or not checked.
Compounds:
- Enzyme-ferric Fe(III) heme-Cyanide complex (MNXM1137545; sabiorkM:32384)
- L-tryptophan (MNXM741553; chebi:57912), C11H12N2O2, charge 0, SMILES [NH3+][C@@H](CC1=CNC2=C1C=CC=C2)C(=O)[O-]
- Enzyme-ferric Fe(III) heme-Cyanide-Tryptophan complex (MNXM1137546; sabiorkM:32385)
EC numbers: 1.13.11.52 (indoleamine 2,3-dioxygenase)

The same reaction in each source database:
- SABIO-RK 15908: L-Tryptophan + Enzyme-ferric Fe(III) heme-Cyanide complex = Enzyme-ferric Fe(III) heme-Cyanide-Tryptophan complex
